stigma estolide biosynthesis

Source: MetaCyc pathway diagram

Identifier: PWY-6453

Processes:
1. NADPH + H+ + oleoyl-CoA + O2 => H2O + NADP+ + 18-hydroxyoleoyl-CoA
   catalysed by: acyl-CoA ω-hydroxylase
2. sn-glycerol 3-phosphate + 18-hydroxyoleoyl-CoA => coenzyme A + 1-(18-hydroxyoleoyl)-sn-glycrol 3-phosphate
3. linoleoyl-CoA + NADPH + H+ + O2 => NADP+ + 18-hydroxylinoleoyl-CoA + H2O
   catalysed by: acyl-CoA ω-hydroxylase
4. 18-hydroxylinoleoyl-CoA + 1-(18-hydroxyoleoyl)-sn-glycrol 3-phosphate => coenzyme A + 1-[18-hydroxyoeoyl]-2-[18-hydroxy-lioleoyl]-sn-glycerol 3-phosphate
5. 1-[18-hydroxyoeoyl]-2-[18-hydroxy-lioleoyl]-sn-glycerol 3-phosphate + H2O => 1-[18-hydroxyoeoyl]-2-[18-hydroxy-linoleoyl]-sn-glycerol + phosphate
6. 1-[18-hydroxyoeoyl]-2-[18-hydroxy-linoleoyl]-sn-glycerol + 18-hydroxyoleoyl-CoA => coenzyme A + tri-acyl estolide
7. 18-hydroxylinoleoyl-CoA + tri-acyl estolide => coenzyme A + tetra-acyl estolide
